CALCOCO1
Organism: Homo sapiens
Identifier: Q9P1Z2
Protein name: Calcium-binding and coiled-coil domain-containing protein 1

Regulation collected from pathway and interaction resources:
1. MAPK1 (Mitogen-activated protein kinase 1) acts on CALCOCO1 [HPRD, PhosphoPoint; PMID 15489336]
2. MYC (Myc proto-oncogene protein) inhibits CALCOCO1 [SPIKE; PMID 17093053]
3. PIAS1 (E3 SUMO-protein ligase PIAS1) inhibits CALCOCO1 [SPIKE; PMID 18218142]
4. Binding partners, no direction known: APTX [HPRD, SPIKE; PMID 16713569]; BFSP2 [HINT, HuRI, IntAct; PMID 33961781, 32296183]; CEP19 [HuRI, IntAct; PMID 25416956, 32296183]; CRYBA2 [HPRD, SPIKE; PMID 16189514, 16713569]; CWF19L2 [HuRI, IntAct; PMID 25416956, 32296183]; CYTH3 [HPRD, SPIKE; PMID 16189514, 16713569]; DUSP13B [HuRI, IntAct; PMID 25416956, 32296183]; EP300 [HPRD, Lit-BM-17; PMID 16931570, 16717280]; FOSL1 [HPRD, SPIKE; PMID 16189514, 16713569]; KRT15 [HPRD, SPIKE; PMID 16189514, 16713569]; NDC80 [HINT, HPRD, IntAct, SPIKE; PMID 33961781, 16189514, 25416956, 16713569]; SH3GL3 [HPRD, SPIKE; PMID 16169070, 16713569]; TBC1D17 [HPRD, SPIKE; PMID 16169070, 16713569]

Intercellular roles and location: intracellular